ergosterol biosynthesis I

Organism: Saccharomyces cerevisiae S288C
Source: YeastPathways SGD 22.5

Identifier: PWY-6075-1
Synonyms: ergosterol biosynthesis I (fungi)
Pathway class: Ergosterol Biosynthesis
Part of: superpathway of ergosterol biosynthesis I
Linked pathways: zymosterol -> zymosterol biosynthesis

Reactions in order:
1. S-adenosyl-L-methionine + zymosterol => H+ + S-adenosyl-L-homocysteine + fecosterol (EC 2.1.1.41; RXN3O-178)
   enzyme: SAM:C-24 sterol methyltransferase, encoded by ERG6 (YML008C); Km zymosterol 62 µM; evidence: experimental, PMID 5354959, 9606964
2. fecosterol <=> episterol (EC 5.3.3.5; RXN3O-203)
   enzyme: C-8 sterol isomerase, encoded by ERG2 (YMR202W); evidence: experimental, PMID 1779709
3. a dicarboxylate [out] + phosphate [in] => a dicarboxylate [in] + phosphate [out] (RXN3O-9827; location: cytosol to mitochondrial lumen)
   enzyme: dicarboxylate/phosphate antiporter, encoded by DIC1 (YLR348C)
4. oxaloacetate [out] => oxaloacetate [in] (RXN3O-9828; location: cytosol to mitochondrial lumen)
   enzyme: mitochondrial oxaloacetate carrier protein, encoded by OAC1 (YKL120W)
5. ergosta-5,7,22,24(28)-tetraen-3-β-ol + NADPH + H+ => ergosterol + NADP+ (EC 1.3.1.71; 1.3.1.71-RXN)
   enzyme: C-24 sterol reductase, encoded by ERG4 (YGL012W); evidence: experimental, PMID 12882006, 10722850

Genes (7): ERG6, ERG2, DIC1, OAC1, ERG4, ERG3, ERG5
